A lipid-related gene of Danio rerio (LIPID MAPS Proteome Database).

EC Number: 2.3.1.20
Catalytic Activity: Acyl-CoA + 1,2-diacylglycerol = CoA + triacylglycerol.
Function: Essential acyltransferase that catalyzes the terminal and only committed step in triacylglycerol synthesis by using diacylglycerol and fatty acyl CoA as substrates. Required for synthesis and storage of intracellular triglycerides. Probably plays a central role in cytosolic lipid accumulation (By similarity). {ECO:0000250}.
Pathway: Glycerolipid metabolism; triacylglycerol biosynthesis.
Similarity: Belongs to the diacylglycerol acyltransferase family. {ECO:0000305}.
Subcellular Location: Endoplasmic reticulum membrane {ECO:0000250}; Multi-pass membrane protein {ECO:0000250}.
KEGG pathways: Glycerolipid metabolism; Metabolic pathways
Reactome pathways: Acyl chain remodeling of DAG and TAG
GO function: diacylglycerol O-acyltransferase activity (IEA)
GO process: glycerol metabolic process (IEA); triglyceride biosynthetic process (IEA)
GO component: endoplasmic reticulum (IEA); integral component of membrane (IEA)
Domains: Diacylglycerol acyltransferase

This is dgat2, diacylglycerol O-acyltransferase 2 (Danio rerio).